Cadmium Chloride (part 9 of 32)
Homo sapiens, Comparative Toxicogenomics Database, MeSH D019256

- [Cadmium Chloride results in increased abundance of Cadmium] which results in increased expression of DMPK mRNA (PMID 35301059)
- [Cadmium Chloride results in increased abundance of Cadmium] which results in decreased expression of DMTN mRNA (PMID 35301059)
- [Cadmium Chloride results in increased abundance of Cadmium] which results in increased expression of DMXL1 mRNA (PMID 35301059)
- [Cadmium Chloride results in increased abundance of Cadmium] which results in decreased expression of DNAAF9 mRNA (PMID 35301059)
- [Cadmium Chloride results in increased abundance of Cadmium] which results in decreased expression of DNAI1 mRNA (PMID 35301059)
- [Cadmium Chloride results in increased abundance of Cadmium] which results in increased expression of DNAJB1 mRNA (PMID 31738976, 35301059)
- [Cadmium Chloride results in increased abundance of Cadmium] which results in increased expression of DNAJB4 mRNA (PMID 35301059)
- [Cadmium Chloride results in increased abundance of Cadmium] which results in increased expression of DNAJC10 mRNA (PMID 35301059)
- 2-bromopalmitate inhibits the reaction [[Cadmium Chloride results in increased abundance of Cadmium] which results in increased palmitoylation of DNAJC13 protein] (PMID 38195004)
- [Cadmium Chloride results in increased abundance of Cadmium] which results in increased palmitoylation of DNAJC13 protein (PMID 38195004)
- [Cadmium Chloride results in increased abundance of Cadmium] which results in decreased expression of DNAJC15 mRNA (PMID 35301059)
- [Cadmium Chloride results in increased abundance of Cadmium] which results in decreased expression of DNAJC2 mRNA (PMID 35301059)
- [Cadmium Chloride results in increased abundance of Cadmium] which results in increased expression of DNAJC21 mRNA (PMID 35301059)
- [Cadmium Chloride results in increased abundance of Cadmium] which results in decreased expression of DNAJC27 mRNA (PMID 35301059)
- SIRT1 protein inhibits the reaction [Cadmium Chloride results in increased expression of DNAJC3 mRNA] (PMID 30796460)
- 2-bromopalmitate inhibits the reaction [[Cadmium Chloride results in increased abundance of Cadmium] which results in increased palmitoylation of DNAJC5 protein] (PMID 38195004)
- [Cadmium Chloride results in increased abundance of Cadmium] which results in increased palmitoylation of DNAJC5 protein (PMID 38195004)
- [Cadmium Chloride results in increased abundance of Cadmium] which results in increased expression of DNAJC9 mRNA (PMID 35301059)
- Cadmium Chloride results in increased activity of and results in increased expression of DNMT1 protein (PMID 22112500)
- [Cadmium Chloride results in increased activity of [DNMT1 protein co-treated with DNMT3A protein]] which results in decreased expression of ERCC1 mRNA (PMID 22112500)
- [Cadmium Chloride results in increased activity of [DNMT1 protein co-treated with DNMT3A protein]] which results in decreased expression of MSH2 mRNA (PMID 22112500)
- [Cadmium Chloride results in increased activity of [DNMT1 protein co-treated with DNMT3A protein]] which results in decreased expression of OGG1 mRNA (PMID 22112500)
- [Cadmium Chloride results in increased activity of [DNMT1 protein co-treated with DNMT3A protein]] which results in decreased expression of XRCC1 mRNA (PMID 22112500)
- [Cadmium Chloride results in increased activity of [DNMT1 protein co-treated with DNMT3A protein]] which results in increased methylation of ERCC1 promoter (PMID 22112500)
- [Cadmium Chloride results in increased activity of [DNMT1 protein co-treated with DNMT3A protein]] which results in increased methylation of MSH2 promoter (PMID 22112500)
- [Cadmium Chloride results in increased activity of [DNMT1 protein co-treated with DNMT3A protein]] which results in increased methylation of OGG1 promoter (PMID 22112500)
- [Cadmium Chloride results in increased activity of [DNMT1 protein co-treated with DNMT3A protein]] which results in increased methylation of XRCC1 promoter (PMID 22112500)
- Decitabine inhibits the reaction [Cadmium Chloride results in increased expression of DNMT1 mRNA] (PMID 22112500)
- Decitabine inhibits the reaction [Cadmium Chloride results in increased expression of DNMT1 protein] (PMID 22112500)
- Cadmium Chloride results in increased activity of and results in increased expression of DNMT3A protein (PMID 22112500)
- Decitabine inhibits the reaction [Cadmium Chloride results in increased expression of DNMT3A mRNA] (PMID 22112500)
- Decitabine inhibits the reaction [Cadmium Chloride results in increased expression of DNMT3A protein] (PMID 22112500)
- [Cadmium Chloride results in increased abundance of Cadmium] which results in decreased expression of DNMT3L mRNA (PMID 35301059)
- [Cadmium Chloride results in increased abundance of Cadmium] which results in decreased expression of DOCK5 mRNA (PMID 35301059)
- [Cadmium Chloride results in increased abundance of Cadmium] which results in decreased expression of DOCK6 mRNA (PMID 35301059)
- [Cadmium Chloride results in increased abundance of Cadmium] which results in increased expression of DOK6 mRNA (PMID 35301059)
- [Cadmium Chloride results in increased abundance of Cadmium] which results in decreased expression of DOK7 mRNA (PMID 35301059)
- [Cadmium Chloride results in increased abundance of Cadmium] which results in increased expression of DOP1A mRNA (PMID 35301059)
- 2-bromopalmitate inhibits the reaction [[Cadmium Chloride results in increased abundance of Cadmium] which results in increased palmitoylation of DOT1L protein] (PMID 38195004)
- [Cadmium Chloride results in increased abundance of Cadmium] which results in increased palmitoylation of DOT1L protein (PMID 38195004)
- [Cadmium Chloride results in increased abundance of Cadmium] which results in decreased expression of DPF3 mRNA (PMID 35301059)
- [Cadmium Chloride results in increased abundance of Cadmium] which results in increased expression of DPH2 mRNA (PMID 35301059)
- [Cadmium Chloride results in increased abundance of Cadmium] which results in decreased expression of DPH3P1 mRNA (PMID 35301059)
- [Cadmium Chloride results in increased abundance of Cadmium] which results in decreased expression of DPP10 mRNA (PMID 35301059)
- 2-bromopalmitate inhibits the reaction [[Cadmium Chloride results in increased abundance of Cadmium] which results in increased palmitoylation of DPP4 protein] (PMID 38195004)
- [Cadmium Chloride results in increased abundance of Cadmium] which results in increased palmitoylation of DPP4 protein (PMID 38195004)
- [Cadmium Chloride results in increased abundance of Cadmium] which results in increased expression of DPY19L1 mRNA (PMID 35301059)
- [Cadmium Chloride results in increased abundance of Cadmium] which results in increased expression of DPY19L4 mRNA (PMID 35301059)
- [Cadmium Chloride results in increased abundance of Cadmium] which results in increased expression of DRAM1 mRNA (PMID 35301059)
- [Cadmium Chloride results in increased abundance of Cadmium] which results in decreased expression of DRC8 mRNA (PMID 35301059)
- [Cadmium Chloride results in increased abundance of Cadmium] which results in decreased expression of DRP2 mRNA (PMID 35301059)
- [Cadmium Chloride results in increased abundance of Cadmium] which results in decreased expression of DSC1 mRNA (PMID 35301059)
- [Cadmium Chloride results in increased abundance of Cadmium] which results in decreased expression of DSCR10 mRNA (PMID 35301059)
- 2-bromopalmitate inhibits the reaction [[Cadmium Chloride results in increased abundance of Cadmium] which results in increased palmitoylation of DSG1 protein] (PMID 38195004)
- [Cadmium Chloride results in increased abundance of Cadmium] which results in increased palmitoylation of DSG1 protein (PMID 38195004)
- 2-bromopalmitate inhibits the reaction [[Cadmium Chloride results in increased abundance of Cadmium] which results in increased palmitoylation of DSG2 protein] (PMID 38195004)
- [Cadmium Chloride results in increased abundance of Cadmium] which results in increased palmitoylation of DSG2 protein (PMID 38195004)
- [Cadmium Chloride results in increased abundance of Cadmium] which results in decreased expression of DSG4 mRNA (PMID 35301059)
- 2-bromopalmitate inhibits the reaction [[Cadmium Chloride results in increased abundance of Cadmium] which results in increased palmitoylation of DSP protein] (PMID 38195004)
- [Cadmium Chloride results in increased abundance of Cadmium] which results in increased palmitoylation of DSP protein (PMID 38195004)
- [Cadmium Chloride results in increased abundance of Cadmium] which results in decreased expression of DSPP mRNA (PMID 35301059)
- [Cadmium Chloride results in increased abundance of Cadmium] which results in increased expression of DSTYK mRNA (PMID 35301059)
- [Cadmium Chloride results in increased abundance of Cadmium] which results in increased expression of DUS2 mRNA (PMID 35301059)
- [Cadmium Chloride results in increased abundance of Cadmium] which results in increased expression of DUSP1 mRNA (PMID 31738976)
- [Cadmium Chloride results in increased abundance of Cadmium] which results in increased expression of DUSP12 mRNA (PMID 35301059)
- [Cadmium Chloride results in increased abundance of Cadmium] which results in increased expression of DUSP13B mRNA (PMID 31738976)
- [Cadmium Chloride results in increased abundance of Cadmium] which results in increased expression of DUSP6 mRNA (PMID 35301059)
- [Cadmium Chloride results in increased abundance of Cadmium] which results in increased expression of DUT mRNA (PMID 31390735)
- [Cadmium Chloride results in increased abundance of Cadmium] which results in increased expression of DUX4 mRNA (PMID 35301059)
- [Cadmium Chloride results in increased abundance of Cadmium] which results in increased expression of DUXAP10 mRNA (PMID 34373904)
- DUXAP10 affects the reaction [[Cadmium Chloride results in increased abundance of Cadmium] which results in increased expression of GLI1 protein] (PMID 34373904)
- DUXAP10 affects the reaction [[Cadmium Chloride results in increased abundance of Cadmium] which results in increased expression of PTCH2 protein] (PMID 34373904)
- DUXAP10 affects the reaction [[Cadmium Chloride results in increased abundance of Cadmium] which results in increased expression of SHH protein] (PMID 34373904)
- [Cadmium Chloride results in increased abundance of Cadmium] which results in increased expression of DYNC2H1 mRNA (PMID 35301059)
- [Cadmium Chloride results in increased abundance of Cadmium] which results in increased expression of DYNC2I1 mRNA (PMID 35301059)
- [Cadmium Chloride results in increased abundance of Cadmium] which results in decreased expression of DYSF mRNA (PMID 35301059)
- MEG3 mRNA inhibits the reaction [Cadmium Chloride results in increased expression of E2F1 protein] (PMID 34520792)
- [Cadmium Chloride results in increased abundance of Cadmium] which results in increased expression of E2F4 mRNA (PMID 35301059)
- [Cadmium Chloride results in increased abundance of Cadmium] which results in decreased expression of E2F5 mRNA (PMID 35301059)
- [Cadmium Chloride results in increased abundance of Cadmium] which results in increased expression of EARS2 mRNA (PMID 35301059)
- [Cadmium Chloride results in increased abundance of Cadmium] which results in decreased expression of EBAG9 mRNA (PMID 35301059)
- [Cadmium Chloride results in increased abundance of Cadmium] which results in increased expression of EBLN2 mRNA (PMID 35301059)
- [Cadmium Chloride results in increased abundance of Cadmium] which results in increased expression of ECHS1 mRNA (PMID 35301059)
- [Cadmium Chloride results in increased abundance of Cadmium] which results in increased expression of ECI1 mRNA (PMID 35301059)
- [Cadmium Chloride results in increased abundance of Cadmium] which results in decreased expression of ECSCR mRNA (PMID 35301059)
- [Cadmium Chloride results in increased abundance of Cadmium] which results in decreased expression of EDA2R mRNA (PMID 35301059)
- [Cadmium Chloride results in increased abundance of Cadmium] which results in increased expression of EDC3 mRNA (PMID 35301059)
- [Cadmium Chloride results in increased abundance of Cadmium] which results in increased expression of EDEM1 mRNA (PMID 35301059)
- SIRT1 protein inhibits the reaction [Cadmium Chloride results in increased expression of EDEM1 mRNA] (PMID 30796460)
- TNF affects the reaction [Cadmium Chloride results in increased expression of EDN1 mRNA] (PMID 18560533)
- [Cadmium Chloride results in increased abundance of Cadmium] which results in increased expression of EDNRB mRNA (PMID 35301059)
- 2-bromopalmitate inhibits the reaction [[Cadmium Chloride results in increased abundance of Cadmium] which results in increased palmitoylation of EEA1 protein] (PMID 38195004)
- [Cadmium Chloride results in increased abundance of Cadmium] which results in increased palmitoylation of EEA1 protein (PMID 38195004)
- [Cadmium Chloride results in increased abundance of Cadmium] which results in increased expression of EEF1A2 mRNA (PMID 29741670)
- [Cadmium Chloride results in increased abundance of Cadmium] which results in increased expression of EEF1B2 mRNA (PMID 35301059)
- [Cadmium Chloride results in increased abundance of Cadmium] which results in increased expression of EEF1B2 protein (PMID 33040242)
- Cadmium Chloride results in increased expression of and results in increased secretion of EEF1G protein (PMID 24980261)
- [Cadmium Chloride results in increased abundance of Cadmium] which results in decreased expression of EEIG1 mRNA (PMID 35301059)
- [Cadmium Chloride results in increased abundance of Cadmium] which results in decreased expression of EEIG2 mRNA (PMID 29741670)
- [Cadmium Chloride results in increased abundance of Cadmium] which results in increased expression of EFCAB11 mRNA (PMID 35301059)
- [Cadmium Chloride results in increased abundance of Cadmium] which results in increased expression of EFCAB13 mRNA (PMID 35301059)
- 2-bromopalmitate inhibits the reaction [[Cadmium Chloride results in increased abundance of Cadmium] which results in increased palmitoylation of EFCAB14 protein] (PMID 38195004)
- [Cadmium Chloride results in increased abundance of Cadmium] which results in increased palmitoylation of EFCAB14 protein (PMID 38195004)
- [Cadmium Chloride results in increased abundance of Cadmium] which results in decreased expression of EFCAB8 mRNA (PMID 35301059)
- [Cadmium Chloride results in increased abundance of Cadmium] which results in decreased expression of EFEMP2 mRNA (PMID 29741670)
- Acetylcysteine inhibits the reaction [Cadmium Chloride results in decreased expression of EGF protein] (PMID 26138014)
- 4-(6-bromo-1,3-benzodioxol-5-yl)-3a,4,5,9b-3H-cyclopenta(c)quinoline inhibits the reaction [[Cadmium Chloride results in increased abundance of Cadmium] which results in increased phosphorylation of EGFR protein] (PMID 31468104)
- [Cadmium Chloride results in increased abundance of Cadmium] promotes the reaction [SRC protein modified form binds to EGFR protein modified form] (PMID 31468104)
- [Cadmium Chloride results in increased abundance of Cadmium] which affects the phosphorylation of EGFR protein (PMID 36671501)
- [Cadmium Chloride results in increased abundance of Cadmium] which results in increased phosphorylation of EGFR protein (PMID 31468104)
- EGFR mutant form inhibits the reaction [Cadmium Chloride results in increased phosphorylation of MAPK1 protein] (PMID 25744307)
- EGFR mutant form inhibits the reaction [Cadmium Chloride results in increased phosphorylation of MAPK3 protein] (PMID 25744307)
- EGFR protein promotes the reaction [Cadmium Chloride results in increased phosphorylation of EGFR protein] (PMID 26385184)
- EGFR protein promotes the reaction [Cadmium Chloride results in increased phosphorylation of MAPK1 protein] (PMID 26385184)
- EGFR protein promotes the reaction [Cadmium Chloride results in increased phosphorylation of MAPK3 protein] (PMID 26385184)
- EIF3I protein affects the reaction [Cadmium Chloride results in decreased expression of EGFR mRNA] (PMID 30090387)
- GPER1 protein affects the reaction [[Cadmium Chloride results in increased abundance of Cadmium] which results in increased phosphorylation of EGFR protein] (PMID 31468104)
- NOTCH1 mutant form inhibits the reaction [Cadmium Chloride results in increased phosphorylation of EGFR protein] (PMID 25118938)
- RTKI cpd inhibits the reaction [Cadmium Chloride results in increased phosphorylation of EGFR protein] (PMID 26385184)
- [RTKI cpd results in decreased activity of EGFR protein] inhibits the reaction [Cadmium Chloride results in increased phosphorylation of FOXO3 protein] (PMID 23673518)
- [Cadmium Chloride results in increased abundance of Cadmium] which results in decreased expression of EGR1 mRNA (PMID 35301059)
- [Cadmium Chloride results in increased abundance of Cadmium] which results in increased expression of EGR1 mRNA (PMID 36602393)
- [Cadmium Chloride results in increased abundance of Cadmium] which results in decreased expression of EGR2 mRNA (PMID 35301059)
- [Cadmium Chloride results in increased abundance of Cadmium] which results in decreased expression of EGR3 mRNA (PMID 35301059)
- [Cadmium Chloride results in increased abundance of Cadmium] which results in decreased expression of EHD2 mRNA (PMID 35301059)
- [Cadmium Chloride results in increased abundance of Cadmium] which results in decreased expression of EHD3 mRNA (PMID 35301059)
- [Cadmium Chloride results in increased abundance of Cadmium] which results in increased expression of EHD4 mRNA (PMID 35301059)
- [Cadmium Chloride results in increased abundance of Cadmium] which results in increased expression of EID1 mRNA (PMID 35301059)
- 2-bromopalmitate inhibits the reaction [[Cadmium Chloride results in increased abundance of Cadmium] which results in increased palmitoylation of EIF1 protein] (PMID 38195004)
- [Cadmium Chloride results in increased abundance of Cadmium] which results in increased palmitoylation of EIF1 protein (PMID 38195004)
- [Cadmium Chloride results in increased abundance of Cadmium] which results in decreased expression of EIF1B protein (PMID 33040242)
- Cadmium Chloride results in increased expression of and results in increased phosphorylation of EIF2A protein (PMID 32783891)
- HSPA5 promotes the reaction [Cadmium Chloride results in increased expression of and results in increased phosphorylation of EIF2A protein] (PMID 32783891)
- MIR101 inhibits the reaction [Cadmium Chloride results in increased expression of EIF2A protein] (PMID 32783891)
- Thapsigargin promotes the reaction [Cadmium Chloride results in increased expression of and results in increased phosphorylation of EIF2A protein] (PMID 32783891)
- 4-phenylbutyric acid inhibits the reaction [Cadmium Chloride results in increased expression of EIF2AK3 protein] (PMID 30796460)
- 7-methyl-5-(1-((3-(trifluoromethyl)phenyl)acetyl)-2,3-dihydro-1H-indol-5-yl)-7H-pyrrolo(2,3-d)pyrimidin-4-amine inhibits the reaction [[Cadmium Chloride results in increased abundance of Cadmium] which results in increased expression of EIF2AK3 mRNA] (PMID 37300869)
- 7-methyl-5-(1-((3-(trifluoromethyl)phenyl)acetyl)-2,3-dihydro-1H-indol-5-yl)-7H-pyrrolo(2,3-d)pyrimidin-4-amine inhibits the reaction [[Cadmium Chloride results in increased abundance of Cadmium] which results in increased phosphorylation of EIF2AK3 protein] (PMID 37300854, 37300869)
- Acetylcysteine inhibits the reaction [[Cadmium Chloride results in increased abundance of Cadmium] which results in increased expression of EIF2AK3 mRNA] (PMID 37300869)
- Acetylcysteine inhibits the reaction [[Cadmium Chloride results in increased abundance of Cadmium] which results in increased phosphorylation of EIF2AK3 protein] (PMID 37300854, 37300869)
- [Cadmium Chloride results in increased abundance of Cadmium] which results in increased expression of EIF2AK3 mRNA (PMID 37300869)
- [Cadmium Chloride results in increased abundance of Cadmium] which results in increased phosphorylation of EIF2AK3 protein (PMID 37300854, 37300869)
- [Cadmium Chloride results in increased abundance of Cadmium] which results in increased expression of EIF2S1 mRNA (PMID 35301059)
- [Cadmium Chloride results in increased abundance of Cadmium] which results in increased phosphorylation of EIF2S1 protein (PMID 37300854)
- salubrinal promotes the reaction [Cadmium Chloride results in increased phosphorylation of EIF2S1 protein] (PMID 21809093)
- [Cadmium Chloride results in increased abundance of Cadmium] which results in increased expression of EIF2S2 mRNA (PMID 35301059)
- [Cadmium Chloride results in increased abundance of Cadmium] which results in increased expression of EIF3F mRNA (PMID 35301059)
- [Cadmium Chloride results in increased abundance of Cadmium] which results in increased expression of EIF3I mRNA (PMID 35301059)
- EIF3I protein affects the reaction [Cadmium Chloride results in decreased expression of STAT3 mRNA] (PMID 30090387)
- EIF3I protein affects the reaction [Cadmium Chloride results in decreased expression of VIM mRNA] (PMID 30090387)
- EIF3I protein affects the reaction [Cadmium Chloride results in increased expression of FOXC2 mRNA] (PMID 30090387)
- [Cadmium Chloride results in increased abundance of Cadmium] which results in increased expression of EIF3K mRNA (PMID 35301059)
- 2-bromopalmitate inhibits the reaction [[Cadmium Chloride results in increased abundance of Cadmium] which results in increased palmitoylation of EIF3L protein] (PMID 38195004)
- [Cadmium Chloride results in increased abundance of Cadmium] which results in increased palmitoylation of EIF3L protein (PMID 38195004)
- [Cadmium Chloride results in increased abundance of Cadmium] which results in increased expression of EIF3M mRNA (PMID 35301059)
- 2-bromopalmitate inhibits the reaction [[Cadmium Chloride results in increased abundance of Cadmium] which results in increased palmitoylation of EIF4A1 protein] (PMID 38195004)
- [Cadmium Chloride results in increased abundance of Cadmium] which results in increased palmitoylation of EIF4A1 protein (PMID 38195004)
- acetylleucyl-leucyl-norleucinal inhibits the reaction [Cadmium Chloride results in decreased expression of EIF4E protein] (PMID 15878868)
- benzyloxycarbonylleucyl-leucyl-leucine aldehyde inhibits the reaction [Cadmium Chloride results in decreased expression of EIF4E protein] (PMID 15878868)
- Cadmium Chloride results in increased ubiquitination of and results in decreased expression of EIF4E protein (PMID 15878868)
- EIF4E results in decreased susceptibility to Cadmium Chloride (PMID 15878868)
- lactacystin inhibits the reaction [Cadmium Chloride results in decreased expression of EIF4E protein] (PMID 15878868)
- PTEN inhibits the reaction [Cadmium Chloride results in increased phosphorylation of EIF4EBP1 protein] (PMID 21195169)
- Sirolimus inhibits the reaction [Cadmium Chloride results in increased phosphorylation of EIF4EBP1 protein] (PMID 18021293)
- [Cadmium Chloride results in increased abundance of Cadmium] which results in decreased expression of EIF4EBP2 mRNA (PMID 35301059)
- [Cadmium Chloride results in increased abundance of Cadmium] which results in decreased expression of EIF4G3 mRNA (PMID 35301059)
- 2-bromopalmitate inhibits the reaction [[Cadmium Chloride results in increased abundance of Cadmium] which results in increased palmitoylation of EIF5A protein] (PMID 38195004)
- [Cadmium Chloride results in increased abundance of Cadmium] which results in increased palmitoylation of EIF5A protein (PMID 38195004)
- 2-bromopalmitate inhibits the reaction [[Cadmium Chloride results in increased abundance of Cadmium] which results in increased palmitoylation of EIF6 protein] (PMID 38195004)
- [Cadmium Chloride results in increased abundance of Cadmium] which results in increased palmitoylation of EIF6 protein (PMID 38195004)
- [Cadmium Chloride results in increased abundance of Cadmium] which results in decreased expression of ELF4 mRNA (PMID 35301059)
- [Cadmium Chloride results in increased abundance of Cadmium] which results in decreased expression of ELK1 mRNA (PMID 35301059)
- [Cadmium Chloride results in increased abundance of Cadmium] which results in decreased expression of ELK4 mRNA (PMID 35301059)
- [Cadmium Chloride results in increased abundance of Cadmium] which results in increased expression of ELN mRNA (PMID 35301059)
- [Cadmium Chloride results in increased abundance of Cadmium] which results in increased expression of ELOF1 mRNA (PMID 35301059)
- 2-bromopalmitate inhibits the reaction [[Cadmium Chloride results in increased abundance of Cadmium] which results in increased palmitoylation of ELOVL1 protein] (PMID 38195004)
- [Cadmium Chloride results in increased abundance of Cadmium] which results in increased palmitoylation of ELOVL1 protein (PMID 38195004)
- 2-bromopalmitate inhibits the reaction [[Cadmium Chloride results in increased abundance of Cadmium] which results in increased palmitoylation of ELOVL5 protein] (PMID 38195004)
- [Cadmium Chloride results in increased abundance of Cadmium] which results in increased palmitoylation of ELOVL5 protein (PMID 38195004)
- [Cadmium Chloride results in increased abundance of Cadmium] which results in increased expression of ELP5 mRNA (PMID 35301059)
- [Cadmium Chloride results in increased abundance of Cadmium] which results in decreased expression of ELSPBP1 mRNA (PMID 35301059)
- [Cadmium Chloride results in increased abundance of Cadmium] which results in increased expression of EMC8 mRNA (PMID 35301059)
- [Cadmium Chloride results in increased abundance of Cadmium] which results in decreased expression of EMCN mRNA (PMID 35301059)
- [Cadmium Chloride results in increased abundance of Cadmium] which results in decreased expression of EMD mRNA (PMID 35301059)
- [Cadmium Chloride results in increased abundance of Cadmium] which results in increased expression of EMG1 mRNA (PMID 35301059)
- 2-bromopalmitate inhibits the reaction [[Cadmium Chloride results in increased abundance of Cadmium] which results in increased palmitoylation of EMILIN1 protein] (PMID 38195004)
- [Cadmium Chloride results in increased abundance of Cadmium] which results in increased palmitoylation of EMILIN1 protein (PMID 38195004)
- [Cadmium Chloride results in increased abundance of Cadmium] which results in increased expression of EML1 mRNA (PMID 35301059)
- [Cadmium Chloride results in increased abundance of Cadmium] which results in decreased expression of EMP1 mRNA (PMID 29741670)
- [Cadmium Chloride results in increased abundance of Cadmium] which results in increased expression of EMP1 mRNA (PMID 31738976)
- [Cadmium Chloride results in increased abundance of Cadmium] which results in decreased expression of EMP2 mRNA (PMID 35301059)
- [Cadmium Chloride results in increased abundance of Cadmium] which results in decreased expression of EMSY mRNA (PMID 35301059)
- [Cadmium Chloride results in increased abundance of Cadmium] which results in increased expression of ENC1 mRNA (PMID 35301059)
- [Cadmium Chloride results in increased abundance of Cadmium] which results in decreased expression of ENDOU mRNA (PMID 35301059)
- 2-bromopalmitate inhibits the reaction [[Cadmium Chloride results in increased abundance of Cadmium] which results in increased palmitoylation of ENG protein] (PMID 38195004)
- [Cadmium Chloride results in increased abundance of Cadmium] which results in decreased expression of ENG mRNA (PMID 35301059)
- [Cadmium Chloride results in increased abundance of Cadmium] which results in increased palmitoylation of ENG protein (PMID 38195004)
- Cadmium Chloride results in increased expression of and results in increased secretion of ENO1 protein (PMID 26259607)
- 2-bromopalmitate inhibits the reaction [[Cadmium Chloride results in increased abundance of Cadmium] which results in increased palmitoylation of ENPP2 protein] (PMID 38195004)
- [Cadmium Chloride results in increased abundance of Cadmium] which results in increased palmitoylation of ENPP2 protein (PMID 38195004)
- [Cadmium Chloride results in increased abundance of Cadmium] which results in decreased expression of ENPP5 mRNA (PMID 35301059)
- [Cadmium Chloride results in increased abundance of Cadmium] which results in decreased expression of ENSA mRNA (PMID 35301059)
- [Cadmium Chloride results in increased abundance of Cadmium] which results in increased expression of ENTPD4 mRNA (PMID 35301059)
- [Cadmium Chloride results in increased abundance of Cadmium] which results in increased expression of EOLA1 mRNA (PMID 35301059)
- [Cadmium Chloride results in increased abundance of Cadmium] which results in decreased expression of EP300 mRNA (PMID 35301059)
- [Cadmium Chloride results in increased abundance of Cadmium] which results in decreased expression of EP400 mRNA (PMID 35301059)
- [Cadmium Chloride results in increased abundance of Cadmium] which affects the folding of EPAS1 protein (PMID 35504338)
- [Cadmium Chloride results in increased abundance of Cadmium] which results in increased expression of EPAS1 protein (PMID 35504338)
- [sodium arsenite co-treated with Cadmium Chloride co-treated with chromic oxide co-treated with chromous chloride co-treated with lead acetate] results in decreased expression of EPB41L3 mRNA (PMID 12634122)
